Type: protein
Organism: Homo sapiens

Curated causal relations that act on it:
CDK1 (Cyclin-dependent kinase 1) up-regulates the activity of [this protein] by phosphorylation at Ser387 (GQDEDAWsPVEMMGK), Ser11 (KRIAKRRsPPADAIP), Thr274 (SNYHQLGtPGTESCF), Ser2 (sPKRIAKR).
  Evidence (PMID 15014043; in vitro): We show here that Cdc2 kinase phosphorylates the serines located in or near the nuclear localization signal (NLS) of human [this protein], the nucleotide exchange factor for Ran. This phosphorylation is necessary for [this protein] to generate RanGTP on mitotic chromosomes in mammalian cells, which in turn is required for spindle assembly and chromosome segregation. However, when both S2 and S11 were simultaneously mutated to As, the resulting 6His-RCC1S2,11A failed to be phosphorylated, whereas all of the other double mutants were phosphorylated (Fig. 1C). As expected, mutating all four sites to As (the 6His-RCC1S2,11,387A-T274A) also blocked phosphorylation (Fig. 1C).
  Evidence (PMID 15014043; in vitro): Human [this protein] is phosphorylated on Ser 2 and Ser 11 in mitosis by Cdc2 kinase. We show here that Cdc2 kinase phosphorylates the serines located in or near the nuclear localization signal (NLS) of human [this protein], the nucleotide exchange factor for Ran. This phosphorylation is necessary for [this protein] to generate RanGTP on mitotic chromosomes in mammalian cells, which in turn is required for spindle assembly and chromosome segregation.
  Evidence (PMID 15014043; in vitro): We show here that Cdc2 kinase phosphorylates the serines located in or near the nuclear localization signal (NLS) of hum an [this protein], the nucleotide exchange factor for Ran. This phosphorylation is necessary for [this protein] to generate RanGTP on mitotic chromosomes in mammalian cells, which in turn is required for spindle assembly and chromosome segregation. However, when both S2 and S11 were simultaneously mutated to As, the resulting 6His-RCC1S2,11A failed to be phosphorylated, whereas all of the other double mutants were phosphorylated (Fig. 1C). As expected, mutating all four sites to As (the 6His-RCC1S2,11,387A-T274A) also blocked phosphorylation (Fig. 1C).

STK3 (Serine/threonine-protein kinase 3) up-regulates [this protein] by phosphorylation at Ser11 (KRIAKRRsPPADAIP), Ser2 (sPKRIAKR).
  Evidence (PMID 19559616; Homo sapiens, HEK-293 cell): MST2 Phosphorylates [this protein] In Vitro and In Vivo. Using an antibody generated against phospho-S2/11 in [this protein] [18], we found that these two residues were also efficiently phosphorylated by MST1 and MST2 (Figure 2D), further supporting that S2 and/or S11 are genuine MST2 phosphorylation targets.

Regulated entity: RCC1
Identifier: P18754
Protein name: Regulator of chromosome condensation